Pathway: pentose phosphate pathway
Organism: Caenorhabditis elegans

Class: Carbohydrate degradation

Sub-pathway: D-ribose 5-phosphate from D-ribulose 5-phosphate (non-oxidative stage)
Step 1 of 1: Probable-ribose 5-phosphate isomerase, gene rpia-1, UniProt P41994, EC 5.3.1.6
  aldehydo-D-ribose 5-phosphate = D-ribulose 5-phosphate [RHEA:14657]

Sub-pathway: D-ribulose 5-phosphate from D-glucose 6-phosphate (oxidative stage)
Step 1 of 3: Glucose-6-phosphate 1-dehydrogenase, gene gspd-1, UniProt Q27464, EC 1.1.1.49
  D-glucose 6-phosphate + NADP(+) => 6-phospho-D-glucono-1,5-lactone + NADPH + H(+) [RHEA:15841]
  Location: Cytoplasm, cytosol
  Evidence for the pathway: by similarity
Step 2 of 3: Putative 6-phosphogluconolactonase, gene Y57G11C.3, UniProt O18229, EC 3.1.1.31
  6-phospho-D-glucono-1,5-lactone + H2O = 6-phospho-D-gluconate + H(+) [RHEA:12556]
  Location: Nucleus
  Function: Hydrolysis of 6-phosphogluconolactone to 6-phosphogluconate.
Step 3 of 3: 6-phosphogluconate dehydrogenase, decarboxylating, gene T25B9.9, UniProt Q17761, EC 1.1.1.44
  6-phospho-D-gluconate + NADP(+) = D-ribulose 5-phosphate + CO2 + NADPH [RHEA:10116]
  Function: Catalyzes the oxidative decarboxylation of 6-phosphogluconate to ribulose 5-phosphate and CO(2), with concomitant reduction of NADP to NADPH.
